Receptor: Aplnr
Organism: Rattus norvegicus
Protein name: Apelin receptor

Ligands in cell-cell communication lists:
1. Apela (Apelin receptor early endogenous ligand): listed by ConnectomeDB2025; PMID 25639753, 26611206, 28137936
2. Apln (Apelin): listed by ConnectomeDB2025; PMID 10617103, 10777510, 11336787, 12603839, 12939143, 15341513, 9792798